Organism: Desulfurococcus amylolyticus (strain DSM 18924 / JCM 16383 / VKM B-2413 / 1221n) (Desulfurococcus kamchatkensis)

Member: Pyridoxal 5'-phosphate synthase subunit PdxS, gene pdxS (DKAM_0482), UniProt B8D3X7, EC 4.3.3.6
  aldehydo-D-ribose 5-phosphate + D-glyceraldehyde 3-phosphate + L-glutamine = pyridoxal 5'-phosphate + L-glutamate + phosphate + 3 H2O + H(+) [RHEA:31507]
  Function: Catalyzes the formation of pyridoxal 5'-phosphate from ribose 5-phosphate (RBP), glyceraldehyde 3-phosphate (G3P) and ammonia. The ammonia is provided by the PdxT subunit. Can also use ribulose 5-phosphate and dihydroxyacetone phosphate as substrates, resulting from enzyme-catalyzed isomerization of RBP and G3P, respectively.
  Evidence for the pathway: by sequence model

Pathway: pyridoxal 5'-phosphate biosynthesis (cofactor biosynthesis) in Desulfurococcus amylolyticus (strain DSM 18924 / JCM 16383 / VKM B-2413 / 1221n) (Desulfurococcus kamchatkensis).
